MNXR104892: reaction in the MetaNetX namespace

Reaction: Tetramycolyl hexaarabinoside (tdm1 + tdm2 +tre) (Mtb) (MNXM13010) + 2 H2O (WATER) = alpha,alpha-trehalose (MNXM1364185) + Trehalose dimycolate (alpha mycolate + methoxymycolate) (MNXM7825) + Trehalose dimycolate (alpha mycolate + methoxymycolate) (MNXM7827)
Not balanced or not checked.
Compounds:
- Tetramycolyl hexaarabinoside (tdm1 + tdm2 +tre) (Mtb) (MNXM13010; biggM:tmha1)
- H2O (WATER; mnx:WATER), H2O, charge 0, SMILES [H]O[H]
- alpha,alpha-trehalose (MNXM1364185; chebi:16551), C12H22O11, charge 0, SMILES OC[C@H]1O[C@H](O[C@H]2O[C@H](CO)[C@@H](O)[C@H](O)[C@H]2O)[C@H](O)[C@@H](O)[C@@H]1O
- Trehalose dimycolate (alpha mycolate + methoxymycolate) (MNXM7825; biggM:tdm1)
- Trehalose dimycolate (alpha mycolate + methoxymycolate) (MNXM7827; biggM:tdm2)

The same reaction in each source database:
- BiGG TMHAS1: 2 H2O H2O + Tetramycolyl hexaarabinoside (tdm1 + tdm2 +tre) (Mtb) = Trehalose + Trehalose dimycolate (alpha mycolate + methoxymycolate) + Trehalose dimycolate (alpha mycolate + methoxymycolate)
